Pyridoxine 5'-phosphate biosynthesis in Pseudomonas putida (strain ATCC 47054 / DSM 6125 / CFBP 8728 / NCIMB 11950 / KT2440)

Class: Cofactor biosynthesis

Sub-pathway: pyridoxine 5'-phosphate from D-erythrose 4-phosphate
Step 2 of 5: Erythronate-4-phosphate dehydrogenase, gene pdxB (PP_2117), UniProt Q88L20, EC 1.1.1.290
  4-phospho-D-erythronate + NAD(+) = (R)-3-hydroxy-2-oxo-4-phosphooxybutanoate + NADH + H(+) [RHEA:18829]
  Location: Cytoplasm
  Evidence for the pathway: by sequence model
Step 3 of 5: Phosphoserine aminotransferase, gene serC (PP_1768), UniProt Q88M07, EC 2.6.1.52
  O-phospho-L-serine + 2-oxoglutarate = 3-phosphooxypyruvate + L-glutamate [RHEA:14329]
  4-(phosphooxy)-L-threonine + 2-oxoglutarate = (R)-3-hydroxy-2-oxo-4-phosphooxybutanoate + L-glutamate [RHEA:16573]
  Cofactors: pyridoxal 5'-phosphate
  Location: Cytoplasm
  Evidence for the pathway: by sequence model
Step 4 of 5: 4-hydroxythreonine-4-phosphate dehydrogenase, gene pdxA (PP_0402), UniProt Q88QT5, EC 1.1.1.262
  4-(phosphooxy)-L-threonine + NAD(+) = 3-amino-2-oxopropyl phosphate + CO2 + NADH [RHEA:32275]
  Cofactors: Zn(2+), Mg(2+), Co(2+)
  Location: Cytoplasm
  Function: Catalyzes the NAD(P)-dependent oxidation of 4-(phosphooxy)-L-threonine (HTP) into 2-amino-3-oxo-4-(phosphooxy)butyric acid which spontaneously decarboxylates to form 3-amino-2-oxopropyl phosphate (AHAP).
  Evidence for the pathway: by sequence model
Step 5 of 5: Pyridoxine 5'-phosphate synthase, gene pdxJ (PP_1436), UniProt Q88MY2, EC 2.6.99.2
  3-amino-2-oxopropyl phosphate + 1-deoxy-D-xylulose 5-phosphate = pyridoxine 5'-phosphate + phosphate + 2 H2O + H(+) [RHEA:15265]
  Location: Cytoplasm
  Evidence for the pathway: by sequence model
